Organism: Parabacteroides distasonis (strain ATCC 8503 / DSM 20701 / CIP 104284 / JCM 5825 / NCTC 11152)

Sub-pathway: L-methionine from S-methyl-5-thio-alpha-D-ribose 1-phosphate
Step 1 of 6: Methylthioribose-1-phosphate isomerase, gene mtnA (BDI_2280), UniProt A6LE92, EC 5.3.1.23
  5-(methylsulfanyl)-alpha-D-ribose 1-phosphate = 5-(methylsulfanyl)-D-ribulose 1-phosphate [RHEA:19989]
  Function: Catalyzes the interconversion of methylthioribose-1-phosphate (MTR-1-P) into methylthioribulose-1-phosphate (MTRu-1-P).
  Evidence for the pathway: by sequence model

Pathway: L-methionine biosynthesis via salvage pathway (amino-acid biosynthesis) in Parabacteroides distasonis (strain ATCC 8503 / DSM 20701 / CIP 104284 / JCM 5825 / NCTC 11152).
